Riboflavin biosynthesis in Maridesulfovibrio salexigens (strain ATCC 14822 / DSM 2638 / NCIMB 8403 / VKM B-1763) (Desulfovibrio salexigens)

Class: Cofactor biosynthesis

Sub-pathway: 2-hydroxy-3-oxobutyl phosphate from D-ribulose 5-phosphate
Step 1 of 1: 3,4-dihydroxy-2-butanone 4-phosphate synthase, gene ribB (Desal_2097), UniProt C6BVV4, EC 4.1.99.12
  D-ribulose 5-phosphate = (2S)-2-hydroxy-3-oxobutyl phosphate + formate + H(+) [RHEA:18457]
  Cofactors: Mg(2+), Mn(2+)
  Function: Catalyzes the conversion of D-ribulose 5-phosphate to formate and 3,4-dihydroxy-2-butanone 4-phosphate.
  Evidence for the pathway: by sequence model

Sub-pathway: riboflavin from 2-hydroxy-3-oxobutyl phosphate and 5-amino-6-(D-ribitylamino)uracil
Step 1 of 2: 6,7-dimethyl-8-ribityllumazine synthase, gene ribH (Desal_0652), UniProt C6BYC7, EC 2.5.1.78
  (2S)-2-hydroxy-3-oxobutyl phosphate + 5-amino-6-(D-ribitylamino)uracil = 6,7-dimethyl-8-(1-D-ribityl)lumazine + phosphate + 2 H2O + H(+) [RHEA:26152]
  Evidence for the pathway: by sequence model
